MIBiG BGC0002902: Las-2

Organism: Bacillus cereus  (NCBI taxon 1396)
Biosynthetic class: ribosomal, RiPP (RiPP type Lasso peptide; peptidases WP074615750.1; precursor peptide WP_262726039.1, core GMSGRIPDGFHGGRGF)
Locus: NZ_JARMCY010000004.1, positions 433905-436414. Evidence linking the locus to the compound: Heterologous expression [doi:10.1038/s41467-022-33890-w]
Annotation: completeness complete, quality medium, entry retired (validation failed).

Compounds
- Las-2: C71H104N24O19S, 1628.7000 Da; class Macrocyclic; moieties Macrolactam to form Lasso peptide fold; structure evidence: MS/MS [doi:10.1038/s41467-022-33890-w]; Mass spectrometry [doi:10.1038/s41467-022-33890-w]

Annotated genes
- WP074615750.1: protease
- WP_262726039.1: precursor

References: doi:10.1038/s41467-022-33890-w